brilliant blue
Drosophila melanogaster, Comparative Toxicogenomics Database, MeSH C006796

Effects on cell and tissue processes:
- brilliant blue affects determination of adult lifespan (PMID 31137639)
